tRNA (guanine37-N1)-methyltransferase
KEGG ortholog K15429
Symbol: TRM5, TRMT5
EC: 2.1.1.228

## Reactions catalysed
S-Adenosyl-L-methionine + tRNA guanine <=> S-Adenosyl-L-homocysteine + tRNA containing N1-methylguanine (R00597)

## Diseases
Combined oxidative phosphorylation deficiency (H00891)

## Functional classification
KEGG Orthology (KO) > Brite Hierarchies > Protein families: genetic information processing > Transfer RNA biogenesis
Enzymes > 2. Transferases > 2.1  Transferring one-carbon groups > 2.1.1  Methyltransferases > 2.1.1.228  tRNA (guanine37-N1)-methyltransferase
Transfer RNA biogenesis > Eukaryotic type > tRNA modification factors > Methyltransferases

## Genes in model organisms
Homo sapiens (human): TRMT5
Mus musculus (house mouse): Trmt5
Drosophila melanogaster (fruit fly): CG32281
Caenorhabditis elegans (nematode): C53A5.17
Saccharomyces cerevisiae (budding yeast): TRM5
Arabidopsis thaliana (thale cress): AT3G56120, AT4G27340
Rattus norvegicus (rat): Trmt5
Danio rerio (zebrafish): trmt5
Schizosaccharomyces pombe (fission yeast): trm5
Oryza sativa japonica (Japanese rice): 9270169, 9271157

## Cross-references
COG: COG2520
GO: 0009019

## References
Brule H et al. Isolation and characterization of the human tRNA-(N1G37) methyltransferase (TRM5) and comparison to the Escherichia coli TrmD protein. Biochemistry 43:9243-55 (2004) doi:10.1021/bi049671q
Christian T et al. Distinct origins of tRNA(m1G37) methyltransferase. J Mol Biol 339:707-19 (2004) doi:10.1016/j.jmb.2004.04.025
